MNXR198363: N-acetyl-alpha-D-glucosaminyl-diphospho-ditrans,octacis-undecaprenol 3-alpha-mannosyltransferase

Reaction: GDP (MNXM1103285) + alpha-D-mannosyl-(1->3)-N-acetyl-alpha-D-glucosaminyl-di-trans,octa-cis-undecaprenyl diphosphate (MNXM1372162) + H(+) (MNXM1) = GDP-alpha-D-mannose (MNXM1104188) + N-acetyl-alpha-D-glucosaminyl-di-trans,octa-cis-undecaprenyl diphosphate (MNXM1363754)
Mass and charge balanced.
Compounds:
- GDP (MNXM1103285; chebi:58189), C10H12N5O11P2, charge -3, SMILES NC1=NC2=C(N=CN2[C@@H]2O[C@H](COP(=O)([O-])OP(=O)([O-])[O-])[C@@H](O)[C@H]2O)C(=O)N1
- alpha-D-mannosyl-(1->3)-N-acetyl-alpha-D-glucosaminyl-di-trans,octa-cis-undecaprenyl diphosphate (MNXM1372162; chebi:137168), C69H113NO17P2, charge -2, SMILES CC(=O)N[C@H]1[C@@H](OP(=O)([O-])OP(=O)([O-])OC/C=C(/C)CC/C=C(/C)CC/C=C(/C)CC/C=C(/C)CC/C=C(/C)CC/C=C(/C)CC/C=C(/C)CC/C=C(/C)CC/C=C(\C)CC/C=C(\C)CCC=C(C)C)O[C@H](CO)[C@@H](O)[C@@H]1O[C@H]1O[C@H](CO)[C@@H](O)[C@H](O)[C@@H]1O
- H(+) (MNXM1; mnx:PROTON), H, charge 1, SMILES [H+]
- GDP-alpha-D-mannose (MNXM1104188; chebi:57527), C16H23N5O16P2, charge -2, SMILES NC1=NC2=C(N=CN2[C@@H]2O[C@H](COP(=O)([O-])OP(=O)([O-])O[C@H]3O[C@H](CO)[C@@H](O)[C@H](O)[C@@H]3O)[C@@H](O)[C@H]2O)C(=O)N1
- N-acetyl-alpha-D-glucosaminyl-di-trans,octa-cis-undecaprenyl diphosphate (MNXM1363754; chebi:62959), C63H103NO12P2, charge -2, SMILES CC(=O)N[C@H]1[C@@H](OP(=O)([O-])OP(=O)([O-])OC/C=C(/C)CC/C=C(/C)CC/C=C(/C)CC/C=C(/C)CC/C=C(/C)CC/C=C(/C)CC/C=C(/C)CC/C=C(/C)CC/C=C(\C)CC/C=C(\C)CCC=C(C)C)O[C@H](CO)[C@@H](O)[C@@H]1O
EC numbers: 2.4.1.348 (N-acetyl-alpha-D-glucosaminyl-diphospho-ditrans,octacis-undecaprenol 3-alpha-mannosyltransferase)

The same reaction in each source database:
- MetaCyc RXN-18771: GDP-alpha-D-mannose + alpha-D-GlcNAc-PP-Und => alpha-D-Man-(1->3)-alpha-D-GlcNAc-PP-undecaprenol + GDP + H+
- Rhea 53316: N-acetyl-alpha-D-glucosaminyl-di-trans,octa-cis-undecaprenyl diphosphate + GDP-alpha-D-mannose = alpha-D-mannosyl-(1->3)-N-acetyl-alpha-D-glucosaminyl-di-trans,octa-cis-undecaprenyl diphosphate + GDP + H(+)
- ModelSEED rxn40767: GDP-mannose + Undecaprenyl diphospho N-acetyl-glucosamine = GDP + Man-GlcNAc-PP-undecaprenol
